Organism: Drosophila melanogaster (Fruit fly)

Member: Betaine-homocysteine S-methyltransferase, gene Bhmt, UniProt Q9VJ31, EC 2.1.1.5
  L-homocysteine + glycine betaine => N,N-dimethylglycine + L-methionine [RHEA:22336]
  Cofactors: Zn(2+)
  Evidence for the pathway: by similarity

Pathway: L-methionine biosynthesis via de novo pathway (amino-acid biosynthesis) in Drosophila melanogaster (Fruit fly).
